NLRP1: innate immunity interactions
Curated in InnateDB. Organism: Homo sapiens.

CARD6 physically interacts with NLRP1 (physical interaction). anti tag coimmunoprecipitation, kidney cell line, PMID 12775719
MEFV physically interacts with NLRP1 (physical interaction). anti tag coimmunoprecipitation, kidney cell line, PMID 17431422
NLRC4 interacts with NLRP1 (physical association; NLRC4 dna). anti tag coimmunoprecipitation, kidney cell line, PMID 15107016; coimmunoprecipitation, PMID 15107016
NLRP1 interacts with CASP1 (physical association). anti bait coimmunoprecipitation, PMID 18511561; anti bait coimmunoprecipitation, epithelial cell, embryonic kidney cell line, PMID 21252346
NLRP1 interacts with CASP1 (physical association). anti tag coimmunoprecipitation, kidney cell line, PMID 18511561; anti tag coimmunoprecipitation, kidney cell line, PMID 15107016; coimmunoprecipitation, PMID 15107016
NLRP1 interacts with PTCH1 (physical association). anti tag coimmunoprecipitation, kidney cell line, PMID 19465923
NLRP1 interacts with PYCARD (physical association). anti bait coimmunoprecipitation, epithelial cell, embryonic kidney cell line, PMID 21252346
NLRP1 physically associates with NLRP1 (physical association). anti tag coimmunoprecipitation, epithelial cell, embryonic kidney cell line, PMID 21252346
NLRP1 physically interacts with NOD2 (physical interaction). coimmunoprecipitation, monocyte, peripheral blood, PMID 18511561; anti tag coimmunoprecipitation, kidney cell line, PMID 18511561
NLRP1 physically interacts with TRIM16L (physical interaction). anti tag coimmunoprecipitation, fibroblast, kidney cell line, PMID 16575408; coimmunoprecipitation, monocyte, histiocytic lymphoma cell, PMID 16575408
NOD2 interacts with NLRP1 (physical association). anti bait coimmunoprecipitation, PMID 18511561; two hybrid, PMID 19337385